# Rasgrp1 (RAS guanyl releasing protein 1)

Organism: Mus musculus
Source: PhosphoSitePlus regulatory sites

Modified sites with a known effect (1):
- T184 phosphorylation: RDWSRKLtQRIKSNT | process: carcinogenesis, induced | PMID 22116551

Protein type: GEF; GEF, Ras
UniProt: Q9Z1S3
